Organism: Homo sapiens
Type: enzyme
EC: 3.4.19.12
Location: Nucleus
General function: Involved in ubiquitin thiolesterase activity
Specific function: Hydrolase that deubiquitinates monoubiquitinated target proteins such as histone H2A and H2B. Required for proper progression through S phase and subsequent mitotic entry. May regulate the DNA damage response (DDR) checkpoint through deubiquitination of H2A at DNA damage sites. Associates with the chromatin
Domains: UCH (PF00443), zf-UBP (PF02148)

## Associated metabolites
Water

## Gene Ontology
Function: ubiquitin thiolesterase activity; thiolester hydrolase activity; zinc ion binding; transition metal ion binding; ion binding; hydrolase activity; catalytic activity; binding; hydrolase activity, acting on ester bonds; metal ion binding; cation binding
Process: cellular macromolecule catabolic process; modification-dependent macromolecule catabolic process; modification-dependent protein catabolic process; ubiquitin-dependent protein catabolic process; macromolecule catabolic process; catabolic process; metabolic process

## References
PMID 15489334, PMID 18187866, PMID 19413330, PMID 16572171, PMID 10480896, PMID 17980597

Protein: Ubiquitin carboxyl-terminal hydrolase 3 (gene USP3, UniProt Q9Y6I4, HMDBP10138, locus 15q22.3); also called Deubiquitinating enzyme 3, Ubiquitin thiolesterase 3, Ubiquitin-specific-processing protease 3